MNXR193171: steroid C-25 hydroxylase

Reaction: 5,6-trans-vitamin D3 + Acceptor + H2O = calcidiol + a reduced two electron carrier
Not balanced or not checked.
Compounds:
- 5,6-trans-vitamin D3 (MNXM1364325; chebi:145213), C27H44O, charge 0, SMILES C=C1CC[C@H](O)C/C1=C\C=C1/CCC[C@]2(C)[C@@H]([C@H](C)CCCC(C)C)CC[C@@H]12
- Acceptor (MNXM8975; keggC:C00028)
- H2O (WATER; mnx:WATER), H2O, charge 0, SMILES [H]O[H]
- calcidiol (MNXM1371241; metacycM:CALCIDIOL), C27H44O2, charge 0, SMILES C=C1CC[C@H](O)C/C1=C\C=C1/CCC[C@]2(C)[C@@H]([C@H](C)CCCC(C)(C)O)CC[C@@H]12
- a reduced two electron carrier (MNXM36; metacycM:Donor-H2), H4*, charge 0, SMILES [H][*]([H])([H])[H]
EC numbers: 1.17.99.10 (steroid C-25 hydroxylase)

The same reaction in each source database:
- MetaCyc RXN-21493: vitamin D3 + H2O + an oxidized electron carrier => calcidiol + a reduced two electron carrier
